Pathway figure: Activation of antiviral pathways in Atlantic cod
Paper: Characterization and Transcript Expression Analyses of Atlantic Cod Viperin. Khalil Eslamloo, et al. Front Immunol. 2019;10:311. PMC6414715, Figure 10
Possible Homo sapiens genes, matched automatically to the figure's text: IFNG, IFNGR2, JAK2, TLR3, TLR7, TLR9, TANK, PELI1, TRAF3, IRAK4, TRAF6, FADD, TAB2, TAB3, IRF7, IRF3, NFKBIA, NFKB1, MYD88

Caption: The activation of antiviral pathways in Atlantic cod. This figure was adapted from known mammalian pathways (–), and illustrates the effects of immune inhibitors used herein on the antiviral immune response of Atlantic cod viperin, ifng, isg15-1, and lgp2. The purple arrows represent the immune inhibitors used in this study, and the targets of inhibitors are shown in maroon. The turquoise boxes downstream of each pathway indicate the studied pIC-responsive genes that were influenced by the inhibitors. 2-AP (2-Aminopurine), CHQ (Chloroquine), RESV (Resveratrol), S90 (SB202190), RUX (Ruxolitinib), MDA5 (melanoma differentiation-associated protein 5), RIG-I (retinoic acid-inducible gene), MAVS (mitochondrial antiviral-signaling protein), FADD (FAS-associated death domain), RIP1 (receptor-interacting protein 1), IKK (NFKBIA kinase), NFKBIA (NF-kappa-B inhibitor alpha), NFKB1 (nuclear factor kappa-B 1), IFN (interferon), NEMO (NFKB1 essential modulator or IKKG), TLR (Toll-like receptor), TRIF (TIR domain-containing adaptor protein inducing IFNB), TRAF (TNF receptor-associated factor), TANK (TRAF family member-associated NFKB activator), TBK (tank-binding kinase), IRF (IFN regulatory factor), MAPK (mitogen-activated protein kinase), AP1 (transcription factor AP1), Peli1 (pellino E3 ubiquitin protein ligase 1), PKR (IFN-induced, double-stranded RNA-activated protein kinase), TAK1 [transforming growth factor beta (TGFB)-activated kinase 1], TAB (TAK1-binding protein), MyD88 (myeloid differentiation primary response gene 88), IRAK (interleukin-1 receptor-associated kinase), IFNGR (IFN-gamma receptor), JAK (Janus kinase), STAT1 (signal transducer and activator of transcription 1), GAF (IFNG-activated factor), GAS (IFNG-activated sequence), ISG15-1 (IFN-stimulated gene 15-1), LGP2 (RNA helicase LGP2).
